Pathway figure: Proposal mechanisms for T-2 toxin-induced mitochondrial dysfunction and apoptosis in neuronal cells
Paper: T-2 Toxin Neurotoxicity: Molecular Mechanisms and Emerging Chemoprotective Strategies. Chunyan Xu, et al. Antioxidants (Basel). 2026 Mar;15(3). PMC13023939, F3
Automatic matches of the figure's words to Homo sapiens gene names (unchecked): BAX, MFN1, FIS1, PINK1

Caption: Schematic diagram of the proposal mechanisms for T-2 toxin-induced mitochondrial dysfunction and apoptosis in neuronal cells. T-2 toxin exposure can trigger mitochondrial impairment and apoptosis in neuronal cells. This mitochondrial dysfunction is linked to disruptions of mitochondrial biosynthesis, dynamics, mitophagy and electron transport chains. In detail, T-2 toxin exposure can inhibit the expression of PGC-1α, then inhibit the mitochondrial biogenesis via the inactivation of NRF-1/2 and mtTFA/B1/B2 signals. Mitochondrial dysfunction can induce both intrinsic (i.e., the release of CytC from damaged mitochondria triggers the activation of caspases-9 and -3) and extrinsic apoptotic (i.e., the activation of caspase-8) pathways, ultimately leading to cell death. ↑ indicates upregulation by T-2 toxin; ↓ indicates downregulation by T-2 toxin. → indicates promotion; indicates inhibition
